A drug

## Properties
Formula: C24H31FO6
Exact mass: 434.2105
Mol weight: 434.50

## Efficacy
Anti-inflammatory, Glucocorticoid receptor agonist

## Targets
NR3C1 (GR)

## Pathways of the targets
Neuroactive ligand-receptor interaction (hsa04080)

## Class
Anti-inflammatory
DG01955  Corticosteroid
DG02068  Glucocorticoid

The drug described above: Betamethasone acetate (JAN/USP)
KEGG drug D01402

## Classification
Anatomical Therapeutic Chemical (ATC) classification > A ALIMENTARY TRACT AND METABOLISM > A07 ANTIDIARRHEALS, INTESTINAL ANTIINFLAMMATORY/ANTIINFECTIVE AGENTS > A07E INTESTINAL ANTIINFLAMMATORY AGENTS > A07EA Corticosteroids acting locally > A07EA04 Betamethasone
Anatomical Therapeutic Chemical (ATC) classification > C CARDIOVASCULAR SYSTEM > C05 VASOPROTECTIVES > C05A AGENTS FOR TREATMENT OF HEMORRHOIDS AND ANAL FISSURES FOR TOPICAL USE > C05AA Corticosteroids > C05AA05 Betamethasone
Anatomical Therapeutic Chemical (ATC) classification > D DERMATOLOGICALS > D07 CORTICOSTEROIDS, DERMATOLOGICAL PREPARATIONS > D07A CORTICOSTEROIDS, PLAIN > D07AC Corticosteroids, potent (group III) > D07AC01 Betamethasone
Anatomical Therapeutic Chemical (ATC) classification > D DERMATOLOGICALS > D07 CORTICOSTEROIDS, DERMATOLOGICAL PREPARATIONS > D07X CORTICOSTEROIDS, OTHER COMBINATIONS > D07XC Corticosteroids, potent, other combinations > D07XC01 Betamethasone
Anatomical Therapeutic Chemical (ATC) classification > H SYSTEMIC HORMONAL PREPARATIONS, EXCL. SEX HORMONES AND INSULINS > H02 CORTICOSTEROIDS FOR SYSTEMIC USE > H02A CORTICOSTEROIDS FOR SYSTEMIC USE, PLAIN > H02AB Glucocorticoids > H02AB01 Betamethasone
Anatomical Therapeutic Chemical (ATC) classification > R RESPIRATORY SYSTEM > R01 NASAL PREPARATIONS > R01A DECONGESTANTS AND OTHER NASAL PREPARATIONS FOR TOPICAL USE > R01AD Corticosteroids > R01AD06 Betamethasone
Anatomical Therapeutic Chemical (ATC) classification > R RESPIRATORY SYSTEM > R03 DRUGS FOR OBSTRUCTIVE AIRWAY DISEASES > R03B OTHER DRUGS FOR OBSTRUCTIVE AIRWAY DISEASES, INHALANTS > R03BA Glucocorticoids > R03BA04 Betamethasone
Anatomical Therapeutic Chemical (ATC) classification > S SENSORY ORGANS > S01 OPHTHALMOLOGICALS > S01B ANTIINFLAMMATORY AGENTS > S01BA Corticosteroids, plain > S01BA06 Betamethasone
Anatomical Therapeutic Chemical (ATC) classification > S SENSORY ORGANS > S01 OPHTHALMOLOGICALS > S01C ANTIINFLAMMATORY AGENTS AND ANTIINFECTIVES IN COMBINATION > S01CB Corticosteroids/antiinfectives/mydriatics in combination > S01CB04 Betamethasone
Anatomical Therapeutic Chemical (ATC) classification > S SENSORY ORGANS > S02 OTOLOGICALS > S02B CORTICOSTEROIDS > S02BA Corticosteroids > S02BA07 Betamethasone
Anatomical Therapeutic Chemical (ATC) classification > S SENSORY ORGANS > S03 OPHTHALMOLOGICAL AND OTOLOGICAL PREPARATIONS > S03B CORTICOSTEROIDS > S03BA Corticosteroids > S03BA03 Betamethasone
Drug groups > Anti-inflammatory > DG01955  Corticosteroid > DG02068  Glucocorticoid > DG00095  Betamethasone
Target-based classification of drugs > Nuclear receptors > Estrogen like receptors > 3-Ketosteroid receptor > NR3C1 (GR)

## Comment
ATC code: A07EA04 C05AA05 D07AC01 D07XC01 H02AB01 R01AD06 R03BA04 S01BA06 S01CB04 S02BA07 S03BA03
Chemical structure group: DG00095
Product (DG00095): D00244<JP> D00972<JP> D01357<JP/US> D01637<JP/US> D02032<JP>
Product (mixture): D04446<JP/US>

## Cross-references
CAS: 987-24-6
PubChem: 7848465
ChEBI: 31275
LigandBox: D01402
J-GLOBAL: J7.211G
